MNXR177595: RXN-9824.c

Reaction: UDP (MNXM1102128) + H(+) (MNXM1) + (digitoxigenin-3beta-yl)-beta-D-quinovoside (MNXM731658) = UDP-alpha-D-fucopyranose (MNXM165226) + digitoxigenin (MNXM50693)
Mass and charge balanced.
Compounds:
- UDP (MNXM1102128; chebi:58223), C9H11N2O12P2, charge -3, SMILES O=C1C=CN([C@@H]2O[C@H](COP(=O)([O-])OP(=O)([O-])[O-])[C@@H](O)[C@H]2O)C(=O)N1
- H(+) (MNXM1; mnx:PROTON), H, charge 1, SMILES [H+]
- (digitoxigenin-3beta-yl)-beta-D-quinovoside (MNXM731658; metacycM:CPD-10540), C29H44O8, charge 0, SMILES C[C@H]1O[C@@H](O[C@H]2CC[C@@]3(C)[C@H](CC[C@@H]4[C@@H]3CC[C@]3(C)[C@@H](C5=CC(=O)OC5)CC[C@]43O)C2)[C@H](O)[C@@H](O)[C@@H]1O
- UDP-alpha-D-fucopyranose (MNXM165226; metacycM:CPD0-1898), C15H22N2O16P2, charge -2, SMILES C[C@H]1O[C@H](OP(=O)([O-])OP(=O)([O-])OC[C@H]2O[C@@H](N3C=CC(=O)NC3=O)[C@H](O)[C@@H]2O)[C@H](O)[C@@H](O)[C@H]1O
- digitoxigenin (MNXM50693; chebi:42219), C23H34O4, charge 0, SMILES C[C@]12CC[C@H](O)C[C@H]1CC[C@@H]1[C@@H]2CC[C@]2(C)[C@@H](C3=CC(=O)OC3)CC[C@]12O

The same reaction in each source database:
- ModelSEED rxn25865 (RXN-9824.c): Cerberigenin + UDP-fucose = UDP + digitoxigenin 3-O-beta-D-quinovoside
